Type: small molecule
Organism: Homo sapiens

Curated causal relations that act on it:
1. CAD (Multifunctional protein CAD) up-regulates the quantity of [this small molecule] by chemical modification.
  Evidence (PMID 28552578; Homo sapiens): CAD is a 243 kDa polypeptide formed by the fusion of four enzymatic domains that initiate the de novo biosynthesis of pyrimidine nucleotides . The first two domains, glutaminase (GLN) and carbamoyl phosphate synthetase (CPS-II), initiate the pathway, catalyzing the formation of carbamoyl phosphate (CP) from bicarbonate, glutamine, and two ATP molecules. Next, the labile CP is partially channeled to the C-terminal aspartate transcarbamoylase (ATC) domain where it reacts with aspartate to form carbamoyl aspartate. Then, carbamoyl aspartate is condensated to dihydroorotate, the cyclic precursor of the pyrimidine ring, by the dihydroorotase (DHO), a Zn metalloenzyme fused between CPS and ATC domains.
2. N-carbamoyl-L-aspartate(2-) (small molecule) up-regulates the quantity of [this small molecule] as its precursor.
  Evidence (PMID 28552578; Homo sapiens): CAD is a 243 kDa polypeptide formed by the fusion of four enzymatic domains that initiate the de novo biosynthesis of pyrimidine nucleotides . The first two domains, glutaminase (GLN) and carbamoyl phosphate synthetase (CPS-II), initiate the pathway, catalyzing the formation of carbamoyl phosphate (CP) from bicarbonate, glutamine, and two ATP molecules. Next, the labile CP is partially channeled to the C-terminal aspartate transcarbamoylase (ATC) domain where it reacts with aspartate to form carbamoyl aspartate. Then, carbamoyl aspartate is condensated to dihydroorotate, the cyclic precursor of the pyrimidine ring, by the dihydroorotase (DHO), a Zn metalloenzyme fused between CPS and ATC domains.
3. DHODH (Dihydroorotate dehydrogenase (quinone), mitochondrial) down-regulates the quantity of [this small molecule] by chemical modification.
  Evidence (PMID 30449682; Homo sapiens): OXPHOS directly drives the respiration-coupled mitochondrial enzyme dihydroorotate dehydrogenase (DHODH) that converts dihydroorotate (DHO) to orotate in the de novo pyrimidine synthesis pathway

Regulated entity: (S)-dihydroorotate
Identifier: CHEBI:30864